HDAC7 (histone deacetylase 7)
Signalling relations curated in SPIKE. Organism: Homo sapiens.

Member of: Class II HDACs  (family); HDACs (family)
Upstream: PRKD1 inhibits (-) HDAC7 by phosphorylation [Parra 2005, PMID 15623513]
Interacts with: BCL6 (IP) [PMID 12590135]; YWHAG (Y2H) [PMID 15324660, 17145710]; YWHAZ [PMID 15161933]; ZBTB16 (IP) [PMID 11929873, 16189514]; PPARD (IP) [PMID 16189514]; ETV6 (IP) [PMID 12590135]; PRKD2 (IP) [PMID 17962809]; SFN [PMID 15778465]; NCOR1 (IP) [PMID 12590135]; HDAC9 [PMID 15194749]; HDAC3 (IP) [PMID 16189514]